Tenm4
Organism: Mus musculus
Protein name: Teneurin-4

Ligands in cell-cell communication lists:
1. Adgrl1 (Adhesion G protein-coupled receptor L1): listed by ConnectomeDB2025; inferred from the human pair; PMID 24273166